Curated chemical-gene interactions, Comparative Toxicogenomics Database
Organism: Sus scrofa

Interactions in context:
- the compound inhibits the reaction [titanium dioxide results in increased expression of CCL2 mRNA] (PMID 23380242)
- the compound inhibits the reaction [3,4,3',4'-tetrachlorobiphenyl results in increased phosphorylation of MAPK1 protein] (PMID 20406653)
- the compound inhibits the reaction [3,4,5,3',4'-pentachlorobiphenyl results in increased phosphorylation of and results in increased activity of MAPK1 protein] (PMID 20406653)
- the compound inhibits the reaction [3,4,3',4'-tetrachlorobiphenyl results in increased phosphorylation of MAPK3 protein] (PMID 20406653)
- the compound inhibits the reaction [3,4,5,3',4'-pentachlorobiphenyl results in increased phosphorylation of and results in increased activity of MAPK3 protein] (PMID 20406653)
- the compound inhibits the reaction [3,4,3',4'-tetrachlorobiphenyl results in increased expression of VCAM1 mRNA] (PMID 20406653)
- the compound inhibits the reaction [3,4,5,3',4'-pentachlorobiphenyl results in increased expression of VCAM1 mRNA] (PMID 20406653)
- the compound inhibits the reaction [titanium dioxide results in increased expression of VCAM1 mRNA] (PMID 23380242)

Compound: 2-(2-amino-3-methoxyphenyl)-4H-1-benzopyran-4-one (MeSH C093973)
